Type: complex
Organism: Homo sapiens

Curated causal relations that act on it:
- AP5B1 (AP-5 complex subunit beta-1) is a component of [this complex].
  Evidence (PMID 23167973; Homo sapiens): The adaptor proteins (APs) are a family of five heterotetrameric complexes with important functions in vesicle trafficking.AP-5 is the most recently identified AP complex, and comparatively little is known about its function. It is a stable complex comprising four subunits, all of similar size to the corresponding subunit in other APs. In keeping with the established nomenclature, the AP-5 subunits were named ζ and β5 (large subunits), μ5 (medium subunit) and σ5 (small subunit).
- AP5M1 (AP-5 complex subunit mu-1) is a component of [this complex].
  Evidence (PMID 23167973; Homo sapiens): The adaptor proteins (APs) are a family of five heterotetrameric complexes with important functions in vesicle trafficking.AP-5 is the most recently identified AP complex, and comparatively little is known about its function. It is a stable complex comprising four subunits, all of similar size to the corresponding subunit in other APs. In keeping with the established nomenclature, the AP-5 subunits were named ζ and β5 (large subunits), μ5 (medium subunit) and σ5 (small subunit).
- AP5S1 (AP-5 complex subunit sigma-1) is a component of [this complex].
  Evidence (PMID 23167973; Homo sapiens): The adaptor proteins (APs) are a family of five heterotetrameric complexes with important functions in vesicle trafficking.AP-5 is the most recently identified AP complex, and comparatively little is known about its function. It is a stable complex comprising four subunits, all of similar size to the corresponding subunit in other APs. In keeping with the established nomenclature, the AP-5 subunits were named ζ and β5 (large subunits), μ5 (medium subunit) and σ5 (small subunit).
- AP5Z1 (AP-5 complex subunit zeta-1) is a component of [this complex].
  Evidence (PMID 23167973; Homo sapiens): The adaptor proteins (APs) are a family of five heterotetrameric complexes with important functions in vesicle trafficking.AP-5 is the most recently identified AP complex, and comparatively little is known about its function. It is a stable complex comprising four subunits, all of similar size to the corresponding subunit in other APs. In keeping with the established nomenclature, the AP-5 subunits were named ζ and β5 (large subunits), μ5 (medium subunit) and σ5 (small subunit).

Regulated entity: AP-5 Adaptor complex
Identifier: SIGNOR-C592
Members: AP5Z1, AP5B1, AP5M1, AP5S1